Organism: Rhizobiales
Source: RegPrecise 3
Regulator type: Transcription factor
Genomes: Rhizobium sp. NGR234 (10 genes); Xanthobacter autotrophicus Py2 (7 genes); Bradyrhizobium japonicum USDA 110 (6 genes); Bradyrhizobium sp. BTAi1 (10 genes)
Most common sites: AGTGAACCAGATTCATC, GATGAATCTGGTTCACT, AGTGAATCAGATTCACC, GGTGAATCTGATTCACT, GATGAACCCAGTTCACC, GGTGAACTGGGTTCATC

Regulated gene orthologs, most conserved first:
- blr2167 (putative short chain dehydrogenase/reductase): 4 of 4 genomes (NGR_a02430, Xaut_1541, blr2167, BBta_3267)
- tktA (Transketolase, N-terminal section (EC 2.2.1.1)): 4 of 4 genomes (NGR_a02440, Xaut_1540, blr2168, BBta_3268)
- tktB (Transketolase, C-terminal section (EC 2.2.1.1)): 4 of 4 genomes (NGR_a02450, Xaut_1539, blr2169, BBta_3269)
- blr2170 (putative TRAP-type C4-dicarboxylate transport system, periplasmic component): 4 of 4 genomes (NGR_a02460, Xaut_1537, blr2170, BBta_3270)
- blr2171 (TRAP-type C4-dicarboxylate transport system, large permease component): 4 of 4 genomes (NGR_a02470, Xaut_1536, blr2171, BBta_3271)
- bll2166 (Transcriptional regulator, LysR family): 4 of 4 genomes (NGR_a02420, Xaut_1542, bll2166, BBta_3266)

Regulog: Bll2166 - Rhizobiales
Regulator family: LysR
